Caption: Costunolide inhibits oral cancer cell proliferation and induces apoptosis through the ROS and AKT signaling pathway.
Paper: Costunolide Induces Apoptosis via the Reactive Oxygen Species and Protein Kinase B Pathway in Oral Cancer Cells. Hai Huang, et al. Int J Mol Sci. 2021 Jul;22(14):7509. PMC8305390, F10
Pathway figure: Costunolide Induces Apoptosis via the Reactive Oxygen Species and Protein Kinase B Pathway in Oral Cancer Cells
